MNXR190346: Activation of Dodecanedioic Acid

Reaction: dodecanedioyl-CoA + diphosphate + AMP = ATP + dodecanedioate + CoA
Mass and charge balanced.

The same reaction in each source database:
- BiGG C12DCACT (Activation of Dodecanedioic Acid): AMP C10H12N5O7P + Diphosphate + Dodecanedioyl Coenzyme A = ATP C10H12N5O13P3 + Coenzyme A + Dodecanedioic Acid
- Rhea 40239: dodecanedioate + ATP + CoA = dodecanedioyl-CoA + AMP + diphosphate
- VMH C12DCACT: ATP + Coenzyme A + Dodecanedioic acid => AMP + Diphosphate + dodecanedioylcoa
